TRIF-mediated programmed cell death

Organism: Homo sapiens
Source: Reactome R-HSA-2562578

Part of: TRIF (TICAM1)-mediated TLR4 signaling

TLR3 and -4 trigger TRIF-dependent programmed cell death in various human and mouse cells (Kalai M et al. 2002; Han KJ et al. 2004; Kaiser WJ and Offermann MK 2005; Estornes Y et al. 2012; He S et al. 2011). Apoptosis is a prevalent form of programmed cell death and is mediated by the activation of a set of caspases. In addition to apoptosis, TLR3/TLR4 activation induces RIP3-dependent necroptosis. These two programmed cell-death pathways may suppress each other. When the caspase activity is impaired or inhibited, certain cell types switch the apoptotic death program to necroptosis in response to various stimuli (TNF, Fas, viral infection and other stress stimuli) (Kalai M et al. 2002; Weber A et al. 2010; Feoktistova M et al. 2011, Tenev et al 2011).
References, PMID: 22421964, 21737330, 21737329, 14739303, 12181749, 20019748, 15814722

Steps, following the curated links (steps without a link are placed after those that make their inputs):

Reaction 1: TLR4-induced ripoptosome assembly
TRIF was repored to efficiently induce apoptosis when overexpressed in human HEK293T cells. TRIF-induced apoptosis occurred through activation of the FADD-caspase-8 axis (Kaiser WJ and Offermann MK 2005; Kalai M et al. 2002; Estornes Y et al. 2012). C-terminus of TRIF was shown to form complexes with both RIP1 and RIP3, and disruption of these interactions by mutating the RHIM eliminated the ability of TRIF to induce apoptosis (Kaiser WJ and Offermann MK 2005).
Prevention of RIP1 ubiquitination leads to a strong association of RIP1 and caspase-8 (Feoktistova M et al. 2011, Tenev et al. 2011).
Equation: RIP1:TRIF:activated TLR4 [endosome membrane] + 2 CASP8(1-479) [cytosol] + 2 FADD [cytosol] → activated TLR4:TRIF:RIP1:FADD:pro-caspase-8 [endosome membrane]
Inhibited by: activated TLR4:TRIF:K63pUb-RIP1 [endosome membrane]
Where:
  RIP1:TRIF:activated TLR4 = complex of TRIF:TRAM:TLR4:LY96:LPS:CD14, 2 RIPK1
  TRIF:TRAM:TLR4:LY96:LPS:CD14 = complex of 2 TICAM1, TRAM:TLR4:LY96:LPS:CD14
  TRAM:TLR4:LY96:LPS:CD14 = complex of 2 MyrG-p-S16-TICAM2, TLR4:LY96:LPS:CD14
  MyrG-p-S16-TICAM2: with N-myristoylglycine at 2, O-phospho-L-serine at 16
  TLR4:LY96:LPS:CD14 = complex of 2 TLR4:LY96, 2 GPI-N345-CD14, 2 LPS
  TLR4:LY96 = complex of LY96, TLR4
  GPI-N345-CD14: with N-asparaginyl-glycosylphosphatidylinositolethanolamine at 345
  LPS = lipopolysaccharide
  activated TLR4:TRIF:RIP1:FADD:pro-caspase-8 = complex of TRIF:TRAM:TLR4:LY96:LPS:CD14, 2 RIPK1, 2 FADD, 2 CASP8(1-479)
  activated TLR4:TRIF:K63pUb-RIP1 = complex of TRIF:TRAM:TLR4:LY96:LPS:CD14, 2 K63polyUb-RIPK1
  K63polyUb-RIPK1: with ubiquitinylated lysine at 377
References, PMID: 22421964, 21737330, 21737329, 14739303, 12181749, 12752666, 15814722
Follows, from another pathway: TRIF:activated TLR3/TLR4 complex recruits RIP1 (in IKK complex recruitment mediated by RIP1)
Followed by: step 2

Reaction 2: Caspase-8 processing within TLR4 complex
TLR4 and TLR3 signaling pathways were shown to mediate apoptosis in various human cell lines in the FADD:caspasse-8-dependent manner [Kalai M et al 2002; Kaiser WJ and Offermann MK 2005; Estornes Y et al 2012]. Caspase-8 zymogens (procaspase-8) are present in the cells as inactive monomers, containing a large N-terminal prodomain with two death effector domains (DED), and a C-terminal catalytic subunit composed of small and a large domains separated by a smaller linker region [Donepudi M et al 2003; Keller N et al 2009]. Dimerization is required for caspase-8 activation [Donepudi M et al 2003]. The dimerization event occurs at the receptor signaling complex. Once dimerized, caspase-8 zymogen undergoes a series of autoproteolytic cleavage events at aspartic acid residues in their interdomain linker regions. A second cleavage event between the the N-terminal prodomain and the catalytic domain releases the active caspase from the activation complex into the cytosol. The resulting fully active enzyme is a homodimer of catalytic domains, where each domain is compsed of a large p18 and a small p10 subunit [Keller N et al 2009; Oberst A et al 2010].
Equation: activated TLR4:TRIF:RIP1:FADD:pro-caspase-8 [endosome membrane] → activated TLR4:TRIF:RIP1:FADD [endosome membrane] + active caspase-8 [cytosol]
Enzyme or catalyst: activated TLR4:TRIF:RIP1:FADD:pro-caspase-8 [endosome membrane], cysteine-type endopeptidase activity (active unit: CASP8(1-479)) (EC 3.4.22.-)
Where:
  activated TLR4:TRIF:RIP1:FADD = complex of TRIF:TRAM:TLR4:LY96:LPS:CD14, 2 RIPK1, 2 FADD
  active caspase-8 = complex of 2 Caspase-8 dimer
  Caspase-8 dimer = complex of CASP8(385-479), CASP8(217-374)
References, PMID: 19278658, 21737330, 20308068, 12181749, 15814722, 12620240
Leads on, in another pathway, to: Translocation of active caspase-8 to the mitochondrial membrane (in Apoptotic execution phase); CASP8 cleaves N4BP1 at D424, D490 (in Regulation of NF-kappa B signaling); Caspase-mediated cleavage of plectin-1 (in Caspase-mediated cleavage of cytoskeletal proteins); Caspase mediated cleavage of vimentin at IDVD (259) (in Caspase-mediated cleavage of cytoskeletal proteins)

Reaction 3: RIP3 binds TRIF to mediate necroptosis
TLR3 and TLR4 -directed programmed necrosis (necroptosis) is mediated by the TRIF-RIP3 pathway in mouse macrophages [He S e al 2011]. RIP3 was shown to be essential mediator in TLR3-induced necroptotic cell death in human epithelial cell lines. Knockdown of RIP3 in human keratinocyte HaCaT cells blocked TLR3-mediated necroptosis without affecting the apoptotic response. Moreover, overexpression of RIP3 in human epithelial carcinoma cell line HeLa led to increased caspase-independent TLR3-induced cell death in the absence of IAPs [Feoktistova M et al 2011]. In addition, in caspase-8- or FADD-deficient human Jurkat cells dsRNA induced programmed necrosis, instead of apoptosis [Kalai M et al 2002]. Thus, when caspase-dependent apoptosis is inhibited or absent, the alternative RIP3-mediated programmed cell death is induced.
Equation: TRIF:activated TLR4 [endosome membrane] + 4 RIPK3 [cytosol] → RIP3:TRIF:activated TLR4 [endosome membrane]
Where:
  TRIF:activated TLR4 = any of TRIF:TRAM:TLR4:LY96:LPS:CD14, RIP1:TRIF:activated TLR4
  RIP3:TRIF:activated TLR4 = any of RIP3:TRIF:activated TLR4, RIP3:RIP1:TICAM1:activated TLR4
  RIP3:RIP1:TICAM1:activated TLR4 = complex of 2 RIPK3, RIP1:TRIF:activated TLR4
References, PMID: 22123964, 21737330, 12181749, 15814722

Members (9): CASP8, CD14, FADD, LY96, RIPK1, RIPK3, TICAM1, TICAM2, TLR4